MNXR171670: reaction in the MetaNetX namespace

Reaction: AH2 + dopamine = 3-tyramine + A + H2O
Not balanced or not checked.
Compounds:
- AH2 (MNXM1105763; chebi:17499), H4*, charge 0, SMILES [H][*]([H])([H])[H]
- dopamine (MNXM205; chebi:59905), C8H12NO2, charge 1, SMILES [NH3+]CCC1=CC=C(O)C(O)=C1
- 3-tyramine (MNXM19135; chebi:144800), C8H12NO, charge 1, SMILES [NH3+]CCC1=CC=CC(O)=C1
- A (MNXM35; chebi:13193), H4*, charge 0, SMILES [H][*]([H])([H])[H]
- H2O (WATER; mnx:WATER), H2O, charge 0, SMILES [H]O[H]

The same reaction in each source database:
- Rhea 61520: dopamine + AH2 = 3-tyramine + A + H2O
